(5Z,11Z,14Z,17Z)-icosa-5,11,14,17-tetraenoyl-CoA (cpd23512) in ModelSEED biochemistry

formula C41H62N7O17P3S, charge -4, mass 1053.0; SMILES CC/C=C\C/C=C\C/C=C\CCCC/C=C\CCCC(=O)SCCNC(=O)CCNC(=O)[C@H](O)C(C)(C)COP(=O)([O-])OP(=O)([O-])OC[C@H]1O[C@@H](n2cnc3c(N)ncnc32)[C@H](O)[C@@H]1OP(=O)([O-])[O-]; InChIKey NZYUEBLTGZPFJL-JZLOKNPHSA-J

Synonyms: (5Z,11Z,14Z,17Z)-eicosatetraenoyl-CoA; (5Z,11Z,14Z,17Z)-eicosatetraenoyl-coenzyme A(4-); (5Z,11Z,14Z,17Z)-icosatetraenoyl-coenzyme A(4-); 20:4delta5,11,14,17; juniperonic acid; juniperonoyl-CoA

MetaCyc CPD-12649; ChEBI 78664

Formed in:
- O2 + (11Z,14Z,17Z)-icosa-11,14,17-trienoyl-CoA + Donor-H2 <=> 2 H2O + Acceptor + (5Z,11Z,14Z,17Z)-icosa-5,11,14,17-tetraenoyl-CoA (rxn22046)
- O2 + 2 H+ + (11Z,14Z,17Z)-icosa-11,14,17-trienoyl-CoA + 2 FERROCYTOCHROME-B5 <=> 2 H2O + (5Z,11Z,14Z,17Z)-icosa-5,11,14,17-tetraenoyl-CoA + 2 FERRICYTOCHROME-B5 (rxn48528)
- O2 + 2 H+ + (11Z,14Z,17Z)-Icosatrienoyl-CoA + Donor-H2 <=> 2 H2O + (5Z,11Z,14Z,17Z)-icosa-5,11,14,17-tetraenoyl-CoA + Sulfur-Acceptors (rxn51494)
- O2 + 2 H+ + (11Z,14Z,17Z)-Icosatrienoyl-CoA + 2 Fe(II)-[cytochrome b5] <=> 2 H2O + (5Z,11Z,14Z,17Z)-icosa-5,11,14,17-tetraenoyl-CoA + 2 Fe(III)-[cytochrome b5] (rxn52301)